Target: GPR85
Organism: Homo sapiens
Identifier: P60893
Protein name: Probable G protein-coupled receptor 85

Regulation collected from pathway and interaction resources:
1. hsa-miR-29a-3p targets the mRNA of GPR85 [miRTarBase; PMID 24085298]

Intercellular roles and location: cell surface, extracellular, intracellular, plasma membrane, plasma membrane transmembrane, receptor, transmembrane